Relations of Homo sapiens hydroquinone in HumanCyc, through Pathway Commons
These relations were computed from reaction records, so a cited paper may support only one of the underlying steps.

hydroquinone is produced from 1-(beta-D-ribofuranosyl)-1,4-dihydronicotinamide [PMID 1351198, 8985016, 9367528, 10945627, 15350128, 15492766 and 3 more]; quinone [PMID 1351198, 8985016, 9367528, 10945627, 15350128, 15492766 and 3 more].